Corticostriatal long-term depression (LTD)
Endocannabinoid–Dopamine Interactions in Striatal Synaptic Plasticity. Brian N. Mathur, et al. Front Pharmacol. 2012;3:66. PMC3329863, F1

Mechanisms of corticostriatal long-term depression (LTD). Four, one second bouts of afferent (corticostriatal, CTX) stimulation at 100 Hz (high frequency stimulation, HFS) synchronized with postsynaptic medium spiny neuron (MSN) depolarization (depol.) to 0 mV every ten seconds induces endocannabinoid (eCB)-mediated LTD (eCB-LTD). Induction of eCB-LTD involves metabotropic glutamate receptor (mGluR) activation as well as suppression of cholinergic tone that requires dopamine (DA) D2 receptor activation on tonically active cholinergic interneurons (TANs). Relief of cholinergic tone on M1 acetylcholine (ACh) receptors, coupled with postsynaptic depolarization, enhances activation of L-type voltage-gated calcium channels (VGCCs) resulting in calcium influx (Ca2+). This triggers eCB production and subsequent liberation of eCBs that signal retrogradely to activate presynaptic cannabinoid type 1 receptors (CB1), resulting in a persistent suppression of glutamate release. Adenosine A2A receptors also play a role in eCB-LTD, with current evidence indicating the location of action on both TANs and D2 receptor expressing (indirect pathway) MSNs. A balance between A2A and D2 receptor activation may govern downstream effectors modulating eCB production, including PKA/cAMP and RGS4, which in turn regulate mGluR5-induced signaling. The role of A2A receptors on presynaptic terminals is presently unclear. Serotonin (5-HT) modulation of substantia nigra pars compacta DA cell firing and excitation of TANs likely influences this form of plasticity. Moreover, serotonergic activation of corticostriatal 5-HT1b receptors induces LTD that is mutually occlusive with eCB-LTD. Thus, a complex interplay of several neurotransmitter systems orchestrates the fine tuning of the corticostriatal synapse.

Candidate Mus musculus genes, from OCR of the figure and alias matching: da, Rgs4, Mv, Msn
